MIRLET7C: innate immunity interactions
Curated in InnateDB. Organism: Homo sapiens.

IL10 interacts with MIRLET7C (translational regulation; MIRLET7C rna, IL10 rna). post transcriptional interference, epithelial cell, cervical cancer cell line, PMID 22835429